emamectin benzoate
Apolygus lucorum, Comparative Toxicogenomics Database, MeSH C108024

Emamectin benzoate results in increased expression of mRNA:
- HSC70 (PMID 25448821)
